Data on one enzyme class from the literature (BRENDA)
Reaction: 1-(5-phospho-beta-D-ribosyl)-AMP + H2O = 1-(5-phospho-beta-D-ribosyl)-5-[(5-phospho-beta-D-ribosylamino)methylideneamino]imidazole-4-carboxamide
Natural substrates and products in Methanococcus vannielii: 1-(5-phosphoribosyl)-AMP + H2O -> 1-(5-phosphoribosyl)-5-[(5-phosphoribosylamino)methylideneamino]imidazole-4-carboxamide [D¦Ordine 1999]
Substrates and products in Methanococcus vannielii: 1-(5-phospho-beta-D-ribosyl)-AMP + H2O -> 1-(5-phospho-beta-D-ribosyl)-5-[(5-phospho-beta-D-ribosylamino)methylideneamino]imidazole-4-carboxamide [D'Ordine 2012]
Metals and ions in Methanococcus vannielii: Zn2+ (a single tightly bound Zn2+ per subunit) [D¦Ordine 1999]; Mg2+ (required for cataltic activity. The C93 reactivity is modulated by the presence of the Zn2+ and Mg2+ and substantiates the role of this residue as a metal ligand) [D'Ordine 2012]; Zn2+ (metalloprotein. The Zn2+ coordination site involves the three conserved cysteine residues. The C93 reactivity is modulated by the presence of the Zn2+ and Mg2+ and substantiates the role of this residue as a metal ligand) [D'Ordine 2012]
Inhibitors (-) in Methanococcus vannielii: EDTA (reversible inhibition) [D¦Ordine 1999]; Zn2+ (exogenous Zn2+) [D¦Ordine 1999]; 5,5'-dithiobis(2-nitrobenzoic acid) (compromises the Zn2+ binding properties of the protein inducing loss of up to 90% of the metal. The enzyme is protected from inactivation by inclusion of the substrate N1-(5'-phosphoribosyl)adenosine 5'-monophosphate, while Mg2+, a metal required for catalytic activity, enhanced the rate of inactivation) [D'Ordine 2012]; methyl methane thiosulfonate (compromises the Zn2+ binding properties of the protein inducing loss of up to 90% of the metal) [D'Ordine 2012]
KM in Methanococcus vannielii: 0.009 mM for 1-(5-phosphoribosyl)-AMP [D¦Ordine 1999]; 0.18 mM for 1-(5-phospho-beta-D-ribosyl)-AMP (mutant enzyme D94E, pH and temperature not specified in the publication) [D'Ordine 2012]; 0.83 mM for 1-(5-phospho-beta-D-ribosyl)-AMP (mutant enzyme H110A, pH and temperature not specified in the publication) [D'Ordine 2012]; 2.3 mM for 1-(5-phospho-beta-D-ribosyl)-AMP (mutant enzyme D92E, pH and temperature not specified in the publication) [D'Ordine 2012]; 4-10 mM for 1-(5-phospho-beta-D-ribosyl)-AMP (wild-type enzyme, pH and temperature not specified in the publication) [D'Ordine 2012]
Specific activity in Methanococcus vannielii: 17.6 µmol/min/mg [D¦Ordine 1999]
Function in Methanococcus vannielii: physiological function (the enzyme catalyzes the third step of histidine biosynthesis) [D'Ordine 2012]
Variants in Methanococcus vannielii: C109/C116 (no measurable catalytic activity, not capable of binding Zn2+) [D'Ordine 2012]; C109A (no measurable catalytic activity, not capable of binding Zn2+) [D'Ordine 2012]; C116A (no measurable catalytic activity, still capable of binding Zn2+) [D'Ordine 2012]; C93A (no measurable catalytic activity) [D'Ordine 2012]; D92E (180fold loss in catalytic efficiency (kcat/Km), decrease in Zn2+ content) [D'Ordine 2012]; D94A (no measurable catalytic activity, decrease in Zn2+ content) [D'Ordine 2012]; D94E (2300fold decrease in activity, decrease in Zn2+ content) [D'Ordine 2012]; H110A (500fold decrease in activity, no decrease in Zn2+ content) [D'Ordine 2012]
Subunits in Methanococcus vannielii: dimer (alpha2, 2 * 15486, MALDI-MS) [D¦Ordine 1999]
Molecular weight in Methanococcus vannielii: 15486 Da (alpha2, 2 * 15486, MALDI-MS) [D¦Ordine 1999]; 31200 Da (ultracentrifugation) [D¦Ordine 1999]; 34000 Da (gel filtration) [D¦Ordine 1999]
pH optimum in Methanococcus vannielii: 7.5 [D¦Ordine 1999]
Temperature optimum in Methanococcus vannielii: 30 °C (assays at 30°C) [D¦Ordine 1999]
Storage in Methanococcus vannielii: -20°C, pellet by polyethylene glycol and MgCl2, stable till used [D¦Ordine 1999]; 4°C, phosphate buffer, pH 7.5, one month [D¦Ordine 1999]
Cloning in Methanococcus vannielii: overexpression in Escherichia coli [D¦Ordine 1999]
Natural substrates and products in Methanothermobacter thermautotrophicus: 1-(5-phosphoribosyl)-AMP + H2O => 1-(5-phosphoribosyl)-5-[(5-phosphoribosylamino)methylideneamino]imidazole-4-carboxamide (the enzyme is involved in histidine biosynthesis) [Sivaraman 2005]
Substrates and products in Methanothermobacter thermautotrophicus: 1-(5-phosphoribosyl)-AMP + H2O => 1-(5-phosphoribosyl)-5-[(5-phosphoribosylamino)methylideneamino]imidazole-4-carboxamide [Sivaraman 2005]
Metals and ions in Methanothermobacter thermautotrophicus: Cd2+ (0.95 Cd2+ per enzyme subunit, competes with and replaces Zn2+, binding affects the enzyme structure, three Cd2+ are coordinated by residues Asp85 and Cys86 from one monomer and Cys109 from the other monomer, the fourth Cd2+ is bound by His16 and Asp89) [Sivaraman 2005]; Zn2+ (required for activity, zinc-metalloenzyme) [Sivaraman 2005]
KM in Methanothermobacter thermautotrophicus: steady-state kinetics of the enzyme with bound Zn2+ or with Cd2+ bound at different pH, recombinant enzyme, overview [Sivaraman 2005]; 0.00075 mM for 1-(5-phosphoribosyl)-AMP (pH 8.0, 65°C, recombinant enzyme with bound Cd2+) [Sivaraman 2005]; 0.0009 mM for 1-(5-phosphoribosyl)-AMP (pH 8.5, 65°C, recombinant enzyme with bound Cd2+) [Sivaraman 2005]; 0.0136 mM for 1-(5-phosphoribosyl)-AMP (pH 8.0, 65°C, recombinant enzyme with bound Zn2+) [Sivaraman 2005]; 0.0204 mM for 1-(5-phosphoribosyl)-AMP (pH 8.5, 65°C, recombinant enzyme with bound Zn2+) [Sivaraman 2005]
kcat in Methanothermobacter thermautotrophicus: 0.28 s-1 for 1-(5-phosphoribosyl)-AMP (pH 8.5, 65°C, recombinant enzyme with bound Cd2+) [Sivaraman 2005]; 0.29 s-1 for 1-(5-phosphoribosyl)-AMP (pH 8.0, 65°C, recombinant enzyme with bound Cd2+) [Sivaraman 2005]; 6.4 s-1 for 1-(5-phosphoribosyl)-AMP (pH 8.0, 65°C, recombinant enzyme with bound Zn2+) [Sivaraman 2005]; 9.9 s-1 for 1-(5-phosphoribosyl)-AMP (pH 8.5, 65°C, recombinant enzyme with bound Zn2+) [Sivaraman 2005]
Subunits in Methanothermobacter thermautotrophicus: tetramer (the cytoplasmic C-terminus harbors the active site for the histidinol dehydrogenase, EC 1.1.1.23, activity) [Sivaraman 2005]
pH optimum in Methanothermobacter thermautotrophicus: 8-8.5 (dependent on bound metal ion) [Sivaraman 2005]
pH range in Methanothermobacter thermautotrophicus: 6.5-9 (pH profile, recombinant enzyme) [Sivaraman 2005]
Temperature optimum in Methanothermobacter thermautotrophicus: 30-65 °C (assays are performed at 30°C or at 65°C) [Sivaraman 2005]
Crystal structure in Methanothermobacter thermautotrophicus: purified untagged recombinant enzyme, hanging drop vapour diffusion method, 2 mg/ml protein in 50 mM Tris-HCl, pH 7.5, is mixed in a 1:1 ratio with reservoir solution containing 100 mM HEPES-HCl, pH 7.5, 50 mM CdSO4, 1.6 M sodium acetate, and 10% w/v glycerol, X-ray diffraction structure determination and analysis at 1.7 A resolution [Sivaraman 2005]
Cloning in Methanothermobacter thermautotrophicus: expression of the enzyme in Escherichia coli strains MC1061 and BL21(DE3), the His-tagged enzyme constantly shows aggregation after expression [Sivaraman 2005]
Purification in Methanothermobacter thermautotrophicus: recombinant enzyme from Escherichia coli by anion exchange chromatography and dialysis [Sivaraman 2005]
Natural substrates and products in Saccharomyces cerevisiae: 1-(5-phosphoribosyl)-AMP + H2O -> 1-(5-phosphoribosyl)-5-[(5-phosphoribosylamino)methylideneamino]imidazole-4-carboxamide [Keesey 1979]
Specific activity in Saccharomyces cerevisiae: 903 µmol/min/mg [Keesey 1979]
Subunits in Saccharomyces cerevisiae: dimer (alpha2, 2 * 95000, SDS-PAGE) [Keesey 1979]
Molecular weight in Saccharomyces cerevisiae: 95000 Da (alpha2, 2 * 95000, SDS-PAGE) [Keesey 1979]; 190000 Da (gel filtration) [Keesey 1979]
Temperature optimum in Saccharomyces cerevisiae: 30 °C (assays at 30°C) [Keesey 1979]
Natural substrates and products in Arabidopsis thaliana: 1-(5-phosphoribosyl)-AMP + H2O -> 1-(5-phosphoribosyl)-5-[(5-phosphoribosylamino)methylideneamino]imidazole-4-carboxamide [Fujimori 1998]
Source tissue in Arabidopsis thaliana: seed [Fujimori 1998]
Temperature optimum in Arabidopsis thaliana: 30 °C (assays at 30°C) [Fujimori 1998]
Cloning in Arabidopsis thaliana: expression in Escherichia coli [Fujimori 1998]
Inhibitors (-) in Brucella melitensis bv. 1: ZINC04880153 can be considered as one of the potential lead molecule against HisI drug target in Brucella melitensis. Low binding energy (-9.1kcal/mol) with a molecular weight of 228.191 g/mol. It has 2 H-bond donors and 7 H-bond acceptors. The movement of ZINC04880153 in the binding pockets of HisI shows stability and compact structure with respect to the initial computational model of HisI [Gupta 2017]
Function in Brucella melitensis bv. 1: metabolism (the enzyme is involved in many important pathways such as biosynthesis of amino acids) [Gupta 2017]
Application in Brucella melitensis bv. 1: drug development (the enzyme is identified as drug target. Brucella melitensis is a pathogenic gram-negative bacterium which is known for causing zoonotic diseases (Brucellosis). The organism is highly contagious and is used as bioterrorism agent against humans) [Gupta 2017]
Natural substrates and products in Neurospora crassa: 1-(5-phosphoribosyl)-AMP + H2O -> 1-(5-phosphoribosyl)-5-[(5-phosphoribosylamino)methylideneamino]imidazole-4-carboxamide [Minson 1969]
Specific activity in Neurospora crassa: 12 µmol/min/mg [Minson 1969]
Molecular weight in Neurospora crassa: 126000 Da (gel filtration) [Minson 1969]

Enzyme: EC 3.5.4.19: phosphoribosyl-AMP cyclohydrolase.
Class: Hydrolases > Acting on carbon-nitrogen bonds, other than peptide bonds > In cyclic amidines
Synonyms: PRAMP-cyclohydrolase, phosphoribosyladenosine monophosphate cyclohydrolase, PRA-CH, HisI, PR-AMP cyclohydrolase, N1-(5'-phosphoribosyl) adenosine-5'-monophosphate cyclohydrolase
BRENDA pathways: histidine metabolism
KEGG pathways: Biosynthesis of secondary metabolites; Histidine metabolism
MetaCyc pathways: L-histidine biosynthesis
Protein in Methanococcus vannielii: studied in [D¦Ordine 1999]; hisI (Q50837) [D'Ordine 2012]
Names used in Methanococcus vannielii: HisI [D'Ordine 2012]; N1-(5'-phosphoribosyl) adenosine-5'-monophosphate cyclohydrolase [D'Ordine 2012]; PR-AMP cyclohydrolase [D'Ordine 2012]
Protein in Methanothermobacter thermautotrophicus: studied in [Sivaraman 2005]
Names used in Methanothermobacter thermautotrophicus: HisI [Sivaraman 2005]; PR-AMP cyclohydrolase [Sivaraman 2005]
Protein in Saccharomyces cerevisiae: studied in [Keesey 1979]
Protein in Arabidopsis thaliana: HISN2 (O82768) (ecotype Columbia) [Fujimori 1998]
Protein in Brucella melitensis bv. 1: hisI (Q8YH95) [Gupta 2017]
Names used in Brucella melitensis bv. 1: HisI [Gupta 2017]
Protein in Neurospora crassa: studied in [Minson 1969]
Protein in Brucella melitensis bv. 1 ATCC 23456: hisI (Q8YH95) [Gupta 2017]

References:
[Keesey 1979] Keesey, J.K.; Bigelis, R.; Fink, G.R. The product of the his4 gene cluster in Saccharomyces cerevisiae. A trifunctional polypeptide (1979), J. Biol. Chem., 254, 7427-7433.
[Fujimori 1998] Fujimori, K.; Ohta, D. Isolation and characterization of a histidine biosynthetic gene in Arabidopsis encoding a polypeptide with two separate domains for phosphoribosyl-ATP pyrophosphohydrolase and phosphoribosyl-AMP cyclohydrolase (1998), Plant Physiol., 118, 275-283.
[Minson 1969] Minson, A.C.; Creaser, E.H. Purification of a trifunctional enzyme, catalysing three steps of the histidine pathway, from Neurospora crassa (1969), Biochem. J., 114, 49-56.
[D¦Ordine 1999] D¦Ordine, R.L.; Klem, T.J.; Davisson, V.J. N1-(5'-phosphoribosyl)adenosine-5'-monophosphate cyclohydrolase: purification and characterization of a unique metalloenzyme (1999), Biochemistry, 38, 1537-1546.
[Sivaraman 2005] Sivaraman, J.; Myers, R.S.; Boju, L.; Sulea, T.; Cygler, M.; Jo Davisson, V.; Schrag, J.D. Crystal structure of Methanobacterium thermoautotrophicum phosphoribosyl-AMP cyclohydrolase HisI (2005), Biochemistry, 44, 10071-10080.
[D'Ordine 2012] D'Ordine, R.L.; Linger, R.S.; Thai, C.J.; Davisson, V.J. Catalytic zinc site and mechanism of the metalloenzyme PR-AMP cyclohydrolase (2012), Biochemistry, 51, 5791-5803.
[Gupta 2017] Gupta, M.; Prasad, Y.; Sharma, S.K.; Jain, C.K. Identification of phosphoribosyl-AMP cyclohydrolase, as drug target and its inhibitors in Brucella melitensis bv. 1 16M using metabolic pathway analysis (2017), J. Biomol. Struct. Dyn., 35, 287-299 .